Target: MYOM2
Organism: Homo sapiens
Identifier: P54296
Protein name: Myomesin-2

Regulation collected from pathway and interaction resources:
- TTN (Titin) acts on MYOM2 [HPRD, Lit-BM-17, PhosphoPoint; PMID 7505783, 23414517]
- PRKACA (cAMP-dependent protein kinase catalytic subunit alpha) inhibits MYOM2 [PhosphoSite, SIGNOR, iPTMnet; PMID 9529381]
- Signalling regulators without a cited paper, each activates MYOM2: FN1 [Wang]
- AR (Androgen receptor) regulates transcription of MYOM2 [HTRIdb; PMID 20610535]
- FOXP3 (Forkhead box protein P3) regulates transcription of MYOM2 [HTRIdb; PMID 20554955]
- MEF2C (Myocyte-specific enhancer factor 2C) induces transcription of MYOM2 [Pavlidis2021; PMID 17875930]
- Phosphorylation at Ser76 by PRKACA [PhosphoSite, SIGNOR; PMID 9529381]

Intercellular roles and location: intracellular